SynGO synapse annotation of Vamp2
GO-CAM causal activity model. Organism: Mus musculus.
Rationale: Experiment explanation: The authors systematically characterized the molecular and morphological nature of the docked and primed SV states with nanometer accuracy by the used of high-pressure freezing (HPF), freeze substitution (FS), and electron tomography (ET) of mouse mutants synapses. Taking in account as analysis parameters: SV Diameter and Number of SVs within a distance of: 100, 40, 0-5, 0-2nm of AZ. Protein Function: The analysis of Syb- 2 KO terminals revealed a severe reduction in the number of docked SVs and a prominent accumulation of SVs close (4-8 nm) to the AZ (Figure 4).However, Syb-2 KO synapses showed no changes in the number of SVs within 40 or 100 nm of the AZ. Based on these results, the authors concluded that Syb-2 is required for SV Docking. Protein Location: Confocal microscopy of WT slices showed a specific punctate labeling of Syb-2, which highly colocalized with VGLUT1 but was absent in Syb-2 KO cultures (data not shown).. Experimental description: The authors employed hippocampal organotypic slice cultures from mice lacking Synaptobrevin-2 and also, other key presynaptic proteins, cryofixation, and three-dimensional electron tomography to study the mechanism of synaptic vesicle docking in the same experimental setting, with high precision, and in a near-native state.

Annotated activities:
1. activity of Vamp2 [cell-based assay, electron microscopy, immunodetection assay, knockout: PMID 25374362]
   part of: obsolete synaptic vesicle docking (occurs in hippocampal formation) [PMID 25374362]

Gene products: Vamp2